NDRG2
Organism: Homo sapiens
Identifier: Q9UN36
Protein name: Protein NDRG2

Regulation collected from pathway and interaction resources:
SGK1 (Serine/threonine-protein kinase Sgk1) activates NDRG2 [HPRD, PhosphoPoint, PhosphoSite, REACH, RLIMS-P, SIGNOR, Sparser, Wang, iPTMnet, phosphoELM; PMID 15461589, 20438703, 26500492]
RPS6KA1 (Ribosomal protein S6 kinase alpha-1) acts on NDRG2 [HPRD, PhosphoSite, Sparser, iPTMnet, phosphoELM; PMID 20438703]
SGK2 (Serine/threonine-protein kinase Sgk2) acts on NDRG2 [HPRD, PhosphoPoint, PhosphoSite, phosphoELM; PMID 15461589]
SGK3 (Serine/threonine-protein kinase Sgk3) acts on NDRG2 [HPRD, PhosphoPoint, PhosphoSite, phosphoELM; PMID 15461589]
Signalling regulators without a cited paper, each acts on NDRG2: AKT1, RPS6KB1 [HPRD, PhosphoSite, iPTMnet, phosphoELM]
Signalling regulators without a cited paper, each inhibits NDRG2: MAX, MYC, ZBTB17 [Wang]
Signalling regulators without a cited paper, each activates NDRG2: WT1 [Wang]
MYC (Myc proto-oncogene protein) represses transcription of NDRG2 [ExTRI, NTNU.Curated; PMID 17050536, 18455888]
NR1H4 (Bile acid receptor) induces transcription of NDRG2 [ExTRI, NTNU.Curated; PMID 23056173, 23541942]
ZBTB17 (Zinc finger and BTB domain-containing protein 17) represses transcription of NDRG2 [ExTRI, NTNU.Curated; PMID 17050536, 18455888]
WT1 (Wilms tumor protein) induces transcription of NDRG2 [ExTRI, GEREDB, TRRUST, DoRothEA confidence D; PMID 17688410]
hsa-miR-650 targets the mRNA of NDRG2 [miRTarBase; PMID 21352815]
Phosphorylation at Thr330 by SGK1 [HPRD, KEA, PhosphoSite, REACH, RLIMS-P, SIGNOR, Sparser, phosphoELM; PMID 15461589, 20438703, 26500492]; SGK2 [HPRD, KEA, PhosphoSite, phosphoELM; PMID 15461589]; SGK3 [HPRD, KEA, PhosphoSite, phosphoELM; PMID 15461589]
Phosphorylation at Ser332 by SGK1 [HPRD, KEA, PhosphoSite, REACH, RLIMS-P, SIGNOR, Sparser, phosphoELM; PMID 15461589, 20438703, 26500492]; SGK2 [HPRD, KEA, PhosphoSite, phosphoELM; PMID 15461589]; SGK3 [HPRD, KEA, PhosphoSite, phosphoELM; PMID 15461589]; RPS6KA1 [HPRD, PhosphoSite, phosphoELM]; RPS6KB1 [HPRD, PhosphoSite, phosphoELM]; AKT1 [HPRD, PhosphoSite, phosphoELM]
Phosphorylation at Ser346 by SGK1 [HPRD, PhosphoSite, phosphoELM]
Phosphorylation at Thr348 by SGK1 [HPRD, KEA, PhosphoSite, REACH, SIGNOR, Sparser, phosphoELM; PMID 15461589, 20438703]; SGK2 [HPRD, KEA, PhosphoSite, phosphoELM; PMID 15461589]; SGK3 [HPRD, KEA, PhosphoSite, phosphoELM; PMID 15461589]; AKT1 [HPRD, PhosphoSite, phosphoELM]
Phosphorylation at Ser350 by RPS6KA1 [HPRD, PhosphoSite, Sparser, phosphoELM; PMID 20438703]; RPS6KB1 [HPRD, PhosphoSite, phosphoELM]
Binding partners, no direction known: RABAC1 [IntAct, Lit-BM-17; PMID 23068607]

Intercellular roles and location: intracellular, transmembrane